Organism: Pseudomonas putida (strain ATCC 47054 / DSM 6125 / CFBP 8728 / NCIMB 11950 / KT2440)

Sub-pathway: 2,5-dioxopentanoate from D-glucarate
Step 2 of 2: 5-dehydro-4-deoxyglucarate dehydratase, gene PP_3599, UniProt Q88GW8, EC 4.2.1.41
  5-dehydro-4-deoxy-D-glucarate + H(+) = 2,5-dioxopentanoate + CO2 + H2O [RHEA:24608]
  Evidence for the pathway: by sequence model

Pathway: D-glucarate degradation (carbohydrate acid metabolism) in Pseudomonas putida (strain ATCC 47054 / DSM 6125 / CFBP 8728 / NCIMB 11950 / KT2440).
